Candidate Homo sapiens genes, from OCR of the figure and alias matching: OPA1, MFN2, MFN1, FIS1
Candidate Mus musculus genes, from OCR of the figure and alias matching: Tim, Opa1, Mfn2, Mfn1, Fis1

Caption: Schematic representation of the pathways of β-amyloid (Aβ) entry into mitochondria and its pathological effects on these organelles. The first pathway is via the TOM–TIM complex. This pathway has two options: (1) Aβ enters the mitochondrial matrix; (2) Aβ binds to TIM, thus disrupting the import of important mitochondrial proteins. The second pathway is performed through the endoplasmic reticulum (ER)–mitochondria contact sites MAM (3). The formation of Aβ in MAM increases Ca2+ entry into mitochondria from the ER through the IP3R–GRP75–VDAC channel. The Aβ–alcohol dehydrogenase (ABAD) complex induces ROS formation. Aβ inhibits fusion proteins (OPA1 and Mfn1/2) and activates the fission protein (Fis1), resulting in the formation of abnormal mitochondria. Aβ binding to cyclophilin D (CypD) leads to the opening of the mitochondrial permeability transition pore (mPTP). Aβ accumulation in mitochondria disrupts the ETC function, which leads to the formation of ROS and further death of neurons
Paper: The Role of a Pathological Interaction between β-amyloid and Mitochondria in the Occurrence and Development of Alzheimer’s Disease. N. S. Nikolaeva, et al. Acta Naturae. 2022 Jul-Sep;14(3):19-34. PMC9611857, F2
Pathway figure: A Pathological Interaction between Beta-amyloid and Mitochondria in the Occurrence and Development of Alzheimer’s Disease
